Compound: 11,14,15-THETA
KEGG compound C14814
Also called: 11,14,15-Trihydroxyicosatrienoic acid; (5Z,8Z,12E)-11,14,15-Trihydroxyeicosa-5,8,12-trienoic acid; (5Z,8Z,12E)-11,14,15-Trihydroxyicosa-5,8,12-trienoic acid

[Properties]
* Formula: C20H34O5
* Exact mass: 354.2406
* Mol weight: 354.48

[Reactions]
* 11H-14,15-EETA + H2O <=> 11,14,15-THETA (R07045, EC 1.14.14.1)

[Pathways]
* Arachidonic acid metabolism (map00590)
* Metabolic pathways (map01100)

[Classification]
* Lipids > FA  Fatty acyls > FA03 Eicosanoids > FA0305 Hydroxy/hydroperoxyeicosatrienoic acids

[Cross-references]
* PubChem: 17395812
* ChEBI: 34131
* LIPIDMAPS: LMFA03050018
* J-GLOBAL: J1.034.922B
